Type: protein
Organism: Homo sapiens

Curated causal relations that act on it:
1. C1QBP (Complement component 1 Q subcomponent-binding protein, mitochondrial) down-regulates the activity of [this protein] by binding; target in Complement C1q.
  Evidence (PMID 28018340): Previous studies have shown that gC1qR inhibits aggregated IgG-mediated complement activation by binding to the gC1q site on C1q, thereby preventing IgG from binding to the gh's (28), suggesting that the binding sites for gC1qR and IgG on C1q may be identical or at least overlapping.

Regulated entity: C1QC
Identifier: P02747
Protein name: Complement C1q subcomponent subunit C